CR1 (Homo sapiens): relations recorded in Comparative Toxicogenomics Database
Gene-to-gene relations here were derived automatically, often by joining two papers through a shared chemical. They need not mean that one gene acts on the other.

CR1 changes the state of C5 [PMID 9250166]; C9 [PMID 9250166].
CR1 is affected by 17beta-estradiol [PMID 22217510]; CGP 52608 [PMID 28238834]; Manganese [PMID 17175027]; Zinc deficiency [PMID 18356318]; all-trans-retinoic acid [PMID 33167477]; benzo[a]pyrene [PMID 27901495]; bisphenol A [PMID 31601247]; ceric oxide [PMID 23726862]; fonofos [PMID 22847954]; fragrance [PMID 24768652]; fulvestrant [PMID 31601247]; heparin [PMID 8993250]; hydrogen peroxide [PMID 18951874]; josamycin [PMID 8096833]; malathion [PMID 37047231]; maleic acid [PMID 28392987]; manganese(II) chloride [PMID 17175027]; methotrexate [PMID 24449571]; nickel atom [PMID 24768652, 25583101]; norethisterone acetate [PMID 22217510]; paracetamol [PMID 26690555]; parathion [PMID 22847954]; terbufos [PMID 22847954]; titanium dioxide [PMID 23726862]; trichostatin A [PMID 24935251].
CR1 is affected by valproic acid [PMID 24935251]; zinc oxide [PMID 23726862].
CR1 is in a complex with RORA.